A lipid-related gene of Mus musculus (LIPID MAPS Proteome Database).

Function: Receptor for the lysosphingolipid sphingosine 1- phosphate (S1P). S1P is a bioactive lysophospholipid that elicits diverse physiological effect on most types of cells and tissues. Is coupled to both the G(i/0)alpha and G(12) subclass of heteromeric G-proteins (By similarity). S1P activation on oligodendroglial cells modulates two distinct functional pathways mediating either process retraction or cell survival. S1P activation on O4-positive pre-oligodendrocytes induces process retraction via a Rho kinase/collapsin response-mediated protein signaling pathway. The S1P-induced survival of mature oligodendrocytes is mediated through a pertussis toxin-sensitive, Akt-dependent pathway. S1P activation on oligodendroglial cells modulates two distinct functional pathways mediating either process retraction or cell survival. These effects depend on the developmental stage of the cell. {ECO:0000250, ECO:0000269 PubMed:15703400}.
Similarity: Belongs to the G-protein coupled receptor 1 family. {ECO:0000255 PROSITE-ProRule:PRU00521}.
Subcellular Location: Cell membrane; Multi-pass membrane protein.
Tissue Specificity: Expressed in spleen and brain. In the CNS expression is restricted to oligodendrocytes. {ECO:0000269 PubMed:11705398, ECO:0000269 PubMed:15703400}.
Reactome pathways: G alpha (i) signalling events; Lysosphingolipid and LPA receptors
GO function: G-protein coupled receptor activity (TAS); sphingosine-1-phosphate receptor activity (IEA)
GO process: G-protein coupled receptor signaling pathway (TAS); regulation of neuron differentiation (IEA)
GO component: integral component of membrane (IEA); plasma membrane (TAS)
Domains: EDG-8 sphingosine 1-phosphate receptor; G protein-coupled receptor, rhodopsin-like; GPCR, rhodopsin-like, 7TM; Sphingosine 1-phosphate receptor

The entry described above is S1pr5, sphingosine-1-phosphate receptor 5 (Mus musculus).